Disease: Congenital interstitial lung disease with nephrotic syndrome and epidermolysis bullosa
KEGG disease H02500
Category: Congenital malformation

Congenital interstitial lung disease with nephrotic syndrome and epidermolysis bullosa (ILNEB) is a multiorgan disorder caused by mutations in ITGA3. ITGA3 encodes a transmembrane integrin receptor subunit that mediates signals between the cells and their microenvironment. Mutations in ITGA3 are associated with disrupted basement-membrane structures and compromised barrier functions in kidney, lung, and skin.

[Genes]
ITGA3 (integrin subunit alpha 3)

[Pathways]
Regulation of actin cytoskeleton (hsa04810)
Integrin signaling (hsa04518)
Focal adhesion (hsa04510)

[Networks]
Integrin signaling (nt06548)

[Parent group]
Epidermolysis bullosa, junctional
Epidermolysis bullosa

[Classification]
Human diseases in ICD-11 classification > 20 Developmental anomalies > Multiple developmental anomalies or syndromes > LD2F  Syndromes with multiple structural anomalies, without predominant body system involvement
Pathway-based classification of diseases > Cellular processes > nt06548  Integrin signaling

[Cross-references]
ICD-11: LD2F.1Y
OMIM: 614748

[References]
Has C et al. Integrin alpha3 mutations with kidney, lung, and skin disease. N Engl J Med 366:1508-14 (2012) doi:10.1056/NEJMoa1110813
Yalcin EG et al. Crucial role of posttranslational modifications of integrin alpha3 in interstitial lung disease and nephrotic syndrome. Hum Mol Genet 24:3679-88 (2015) doi:10.1093/hmg/ddv111
